A glycan

## Properties
  Mass: 1379.2 (PP-Dol)
  Composition: (GlcNAc)2 (Man)6 (PP-Dol)1

## Pathways
  N-Glycan biosynthesis (map00510)
  Metabolic pathways (map01100)

## Modules
  N-glycan precursor biosynthesis (M00055)

The glycan described above: (GlcNAc)2 (Man)6 (PP-Dol)1
KEGG glycan G10595

## Cross-references
  CCSD
  GlycomeDB:
  JCGGDB:
